Reaction: 9 diphosphate + di-trans,nona-cis-dodecaprenyl diphosphate = 9 isopentenyl diphosphate + (2Z,6E)-farnesyl diphosphate
Mass and charge balanced.
Compounds:
- diphosphate (MNXM11; chebi:33019), HO7P2, charge -3, SMILES [H]OP(=O)([O-])OP(=O)([O-])[O-]
- di-trans,nona-cis-dodecaprenyl diphosphate (MNXM7314; chebi:60386), C60H97O7P2, charge -3, SMILES CC(C)=CCC/C(C)=C/CC/C(C)=C/CC/C(C)=C\CC/C(C)=C\CC/C(C)=C\CC/C(C)=C\CC/C(C)=C\CC/C(C)=C\CC/C(C)=C\CC/C(C)=C\CC/C(C)=C\COP(=O)([O-])OP(=O)([O-])[O-]
- isopentenyl diphosphate (MNXM83; chebi:128769), C5H9O7P2, charge -3, SMILES C=C(C)CCOP(=O)([O-])OP(=O)([O-])[O-]
- (2Z,6E)-farnesyl diphosphate (MNXM868; chebi:162247), C15H25O7P2, charge -3, SMILES CC(C)=CCC/C(C)=C/CC/C(C)=C\COP(=O)([O-])OP(=O)([O-])[O-]

The same reaction in each source database:
- Rhea: (2Z,6E)-farnesyl diphosphate + 9 isopentenyl diphosphate = di-trans,nona-cis-dodecaprenyl diphosphate + 9 diphosphate

Names: trans,polycis-polyprenyl diphosphate synthase [(2Z,6E)-farnesyl diphosphate specific]
EC numbers: 2.5.1.88 (trans,polycis-polyprenyl diphosphate synthase [(2Z,6E)-farnesyl diphosphate specific])
Source identifiers: Rhea 27602
MetaNetX MNXR166510
